Organism: Homo sapiens
Source: iPTMnet

Substrates (phosphorylation sites) (4):
- TP53 (tumor protein p53): S183 (PRO); S269 (PRO); T284 (PRO); PMID 20959462
- INCENP (inner centromere protein): S893 (PRO); S894 (PRO); T892 (PRO); PMID 22024163
- ATM (ATM serine/threonine kinase): S1403 (PRO); S1981 (PRO); PMID 22099307
- HASPIN (histone H3 associated protein kinase): S108 (PRO); S143 (PRO); S93 (PRO); PMID 21658950

Enzyme: PR:Q96GD4
